conserved hypothetical protein (PA4818)

Organism: Pseudomonas aeruginosa PAO1
Location: Cytoplasmic Membrane
General function: protein O-linked glycosylation
Specific function: mannosyltransferase activity, transferase activity, transferring glycosyl groups